Curated chemical-gene interactions, Comparative Toxicogenomics Database (part 16 of 41)
Organism: Mus musculus

- obeticholic acid inhibits the reaction [the compound results in increased expression of HSPA5 protein] (PMID 26655953)
- [PTPN1 gene mutant form results in increased susceptibility to the compound] which results in increased expression of HSPA5 mRNA (PMID 22509299)
- [PTPN1 gene mutant form results in increased susceptibility to the compound] which results in increased expression of HSPA5 protein (PMID 22509299)
- SNHG14 affects the reaction [the compound results in increased expression of HSPA5 protein] (PMID 37009739)
- [Streptozocin co-treated with the compound] results in increased expression of HSPA5 protein (PMID 26522834, 39579577)
- Tamoxifen inhibits the reaction [the compound results in increased expression of HSPA5 protein] (PMID 23038002)
- ursodoxicoltaurine inhibits the reaction [[N-palmitoylsphingosine co-treated with the compound] results in increased expression of HSPA5 mRNA] (PMID 28223344)
- [the compound co-treated with Dietary Sucrose] results in increased expression of HSPA8 protein (PMID 39910959)
- [sodium arsenite co-treated with the compound] results in increased expression of HSPA8 mRNA (PMID 30097599)
- 3,4,3',4'-tetrachlorobiphenyl inhibits the reaction [the compound results in increased expression of HSPA9 mRNA] (PMID 19467301)
- [the compound co-treated with Dietary Sucrose co-treated with 9,10-Dimethyl-1,2-benzanthracene] results in increased expression of HSPA9 protein (PMID 39910959)
- [the compound co-treated with Dietary Sucrose] results in decreased expression of HSPG2 protein (PMID 39910959)
- [the compound co-treated with Dietary Sucrose] results in decreased expression of HTATSF1 protein (PMID 39910959)
- [Streptozocin co-treated with the compound co-treated with Diethylhexyl Phthalate] results in increased expression of HTR2C mRNA (PMID 33484791)
- 3,4,3',4'-tetrachlorobiphenyl inhibits the reaction [the compound results in increased expression of HUWE1 mRNA] (PMID 19467301)
- PTN protein affects the reaction [the compound results in increased expression of IBA1 mRNA] (PMID 36566969)
- argatroban inhibits the reaction [the compound results in increased expression of ICAM1 mRNA] (PMID 22841818)
- Cadmium promotes the reaction [the compound results in increased expression of ICAM1 protein] (PMID 34875320)
- [Dietary Sucrose co-treated with the compound] affects the expression of ICAM1 mRNA (PMID 39084266)
- [eicosapentaenoic acid ethyl ester co-treated with Sodium Cholate co-treated with the compound] results in increased expression of ICAM1 mRNA (PMID 23665937)
- [Ethanol co-treated with the compound co-treated with 5-aminoisoquinolinone] results in decreased expression of ICAM1 mRNA (PMID 27984176)
- [Ethanol co-treated with the compound co-treated with N-(oxo-5,6-dihydrophenanthridin-2-yl)-N,N-dimethylacetamide hydrochloride] results in decreased expression of ICAM1 mRNA (PMID 27984176)
- [Ethanol co-treated with the compound co-treated with olaparib] results in decreased expression of ICAM1 mRNA (PMID 27984176)
- geraniol inhibits the reaction [the compound results in increased expression of ICAM1 protein] (PMID 27107694)
- [Methionine deficiency co-treated with Choline deficiency co-treated with the compound] results in increased expression of ICAM1 mRNA (PMID 31678261)
- propamocarb promotes the reaction [the compound results in increased expression of ICAM1 mRNA] (PMID 34426332)
- Smoke affects the reaction [[Methionine deficiency co-treated with Choline deficiency co-treated with the compound] results in increased expression of ICAM1 mRNA] (PMID 31678261)
- [[sodium arsenite results in increased abundance of Arsenic] which co-treated with the compound] results in increased expression of ICAM1 protein (PMID 31238026)
- torularhodin inhibits the reaction [the compound results in increased expression of ICAM1 protein] (PMID 36234935)
- [the compound co-treated with Dietary Sucrose] results in decreased expression of ID2 mRNA (PMID 28433925)
- PTN protein affects the reaction [the compound results in increased expression of IDE mRNA] (PMID 36566969)
- celastrol inhibits the reaction [the compound results in decreased expression of IDH1 mRNA] (PMID 35679966)
- [the compound co-treated with Dietary Sucrose co-treated with 9,10-Dimethyl-1,2-benzanthracene] results in increased expression of IDH1 protein (PMID 39910959)
- [the compound co-treated with Dietary Sucrose] results in increased expression of IDH1 protein (PMID 39910959)
- 3,4,3',4'-tetrachlorobiphenyl inhibits the reaction [the compound results in increased expression of IDH3A mRNA] (PMID 19467301)
- [caffeic acid phenethyl ester co-treated with the compound] results in increased expression of IDH3A mRNA (PMID 28223344)
- NR1H4 protein affects the reaction [[caffeic acid phenethyl ester co-treated with the compound] results in increased expression of IDH3A mRNA] (PMID 28223344)
- [caffeic acid phenethyl ester co-treated with the compound] results in increased expression of IDH3B mRNA (PMID 28223344)
- NR1H4 protein affects the reaction [[caffeic acid phenethyl ester co-treated with the compound] results in increased expression of IDH3B mRNA] (PMID 28223344)
- [caffeic acid phenethyl ester co-treated with the compound] results in increased expression of IDH3G mRNA (PMID 28223344)
- NR1H4 protein affects the reaction [[caffeic acid phenethyl ester co-treated with the compound] results in increased expression of IDH3G mRNA] (PMID 28223344)
- [the compound co-treated with Dietary Sucrose] results in decreased expression of IDI1 mRNA (PMID 28433925)
- Resveratrol inhibits the reaction [the compound affects the expression of IDI1 mRNA] (PMID 17086191)
- Ethanol promotes the reaction [the compound results in increased expression of IDO1 mRNA] (PMID 35863473)
- [the compound co-treated with Choline deficiency] results in increased expression of IFI27L2B mRNA (PMID 29246445)
- PANX1 gene mutant form inhibits the reaction [[the compound co-treated with Choline deficiency] results in increased expression of IFI27L2B mRNA] (PMID 29246445)
- [the compound co-treated with Choline deficiency] results in increased expression of IFI30 mRNA (PMID 29246445)
- PANX1 gene mutant form inhibits the reaction [[the compound co-treated with Choline deficiency] results in increased expression of IFI30 mRNA] (PMID 29246445)
- Resveratrol inhibits the reaction [the compound affects the expression of IFIT3 mRNA] (PMID 17086191)
- [the compound co-treated with IFNA2 protein alternative form] affects the expression of MGAT1 mRNA (PMID 31299271)
- [the compound co-treated with IFNA2 protein alternative form] affects the expression of PPARA mRNA (PMID 31299271)
- [the compound co-treated with IFNA2 protein alternative form] affects the expression of PPARGC1A mRNA (PMID 31299271)
- [the compound co-treated with IFNA2 protein alternative form] affects the expression of SREBF2 mRNA (PMID 31299271)
- [the compound co-treated with IFNA2 protein alternative form] results in increased expression of PNPLA2 protein (PMID 31299271)
- [the compound co-treated with IFNA2 protein alternative form] results in increased phosphorylation of LIPE protein (PMID 31299271)
- IFNA2 protein alternative form inhibits the reaction [the compound results in increased expression of IL1B protein] (PMID 31299271)
- IFNA2 protein alternative form inhibits the reaction [the compound results in increased expression of TNF protein] (PMID 31299271)
- bisphenol A promotes the reaction [the compound results in increased expression of IFNG mRNA] (PMID 33265944)
- [bromodichloromethane co-treated with the compound] results in increased expression of IFNG mRNA (PMID 24211274)
- [the compound co-treated with Choline deficiency] results in increased expression of IFNG protein (PMID 29246445)
- [the compound co-treated with Dietary Sucrose] results in increased expression of IFNG mRNA (PMID 31273855)
- [the compound co-treated with Vinyl Chloride] results in increased secretion of IFNG protein (PMID 31774537)
- N-(oxo-5,6-dihydrophenanthridin-2-yl)-N,N-dimethylacetamide hydrochloride inhibits the reaction [[the compound co-treated with Dietary Sucrose] results in increased expression of IFNG mRNA] (PMID 31273855)
- PANX1 gene mutant form inhibits the reaction [[the compound co-treated with Choline deficiency] results in increased expression of IFNG protein] (PMID 29246445)
- [perfluorooctanoic acid co-treated with the compound] results in increased expression of IFNG mRNA (PMID 30711707)
- puerarin inhibits the reaction [[the compound co-treated with Dietary Sucrose] results in increased expression of IFNG mRNA] (PMID 31273855)
- [Trichloroethylene co-treated with the compound] results in increased expression of IFNG mRNA (PMID 29669109)
- [Streptozocin co-treated with the compound co-treated with Diethylhexyl Phthalate] results in decreased expression of IGDCC4 mRNA (PMID 33484791)
- [the compound co-treated with Streptozocin] results in increased expression of IGF1 mRNA (PMID 33359794)
- ginsenoside Rh4 inhibits the reaction [[the compound co-treated with Streptozocin] results in increased expression of IGF1 mRNA] (PMID 33359794)
- Rimonabant inhibits the reaction [the compound results in increased expression of IGF1 mRNA] (PMID 19030233)
- 3,4,3',4'-tetrachlorobiphenyl inhibits the reaction [the compound results in increased expression of IGFALS mRNA] (PMID 19467301)
- 3,4,3',4'-tetrachlorobiphenyl inhibits the reaction [the compound results in increased expression of IGFBP2 mRNA] (PMID 19467301)
- [the compound co-treated with Vinyl Chloride] affects the expression of IGFBP3 protein (PMID 36892438)
- 3,4,3',4'-tetrachlorobiphenyl inhibits the reaction [the compound results in increased expression of IGFBP4 mRNA] (PMID 19467301)
- Rimonabant inhibits the reaction [the compound results in increased expression of IGFBP5 mRNA] (PMID 19030233)
- [the compound co-treated with Dietary Sucrose co-treated with 9,10-Dimethyl-1,2-benzanthracene] results in decreased expression of IGK protein (PMID 39910959)
- [the compound co-treated with Dietary Sucrose co-treated with 9,10-Dimethyl-1,2-benzanthracene] results in increased expression of IGK protein (PMID 39910959)
- [the compound co-treated with Dietary Sucrose] results in decreased expression of IGK protein (PMID 39910959)
- Anthocyanins inhibits the reaction [the compound results in increased phosphorylation of IKBKB protein] (PMID 24795233)
- scutellarin inhibits the reaction [[Streptozocin co-treated with the compound] results in decreased expression of IKBKB protein] (PMID 34610774)
- [Streptozocin co-treated with the compound] results in decreased expression of IKBKB protein (PMID 34610774)
- 1,1-dimethylbutyl-1-deoxy-Delta(9)-THC inhibits the reaction [the compound results in decreased expression of IL10 protein] (PMID 32949586)
- 1,1-dimethylbutyl-1-deoxy-Delta(9)-THC promotes the reaction [the compound results in increased expression of IL10 mRNA] (PMID 32949586)
- 2,4-Dichlorophenoxyacetic Acid inhibits the reaction [[Sucrose co-treated with the compound] results in increased expression of IL10 mRNA] (PMID 37516258)
- 3-(indol-3-yl)propionic acid inhibits the reaction [the compound results in decreased expression of IL10 mRNA] (PMID 35509122)
- 5-(3-methoxy-5-(4-methoxystyryl)phenoxy)-2,2-dimethylpentanoic acid analog inhibits the reaction [the compound results in increased expression of IL10 protein] (PMID 30745416)
- Benzo(a)pyrene inhibits the reaction [the compound results in decreased expression of IL10 mRNA] (PMID 20412841)
- [bisphenol A co-treated with Diethylhexyl Phthalate co-treated with Tetrachlorodibenzodioxin co-treated with 2,4,5,2',4',5'-hexachlorobiphenyl] affects the reaction [[Dietary Sucrose co-treated with the compound] affects the expression of IL10 mRNA] (PMID 30722647)
- bisphenol A inhibits the reaction [the compound results in decreased expression of IL10 protein] (PMID 33265944)
- [the compound co-treated with Benzo(a)pyrene] results in increased expression of IL10 protein (PMID 20412841)
- [the compound co-treated with bisphenol A co-treated with Cholesterol] results in decreased secretion of IL10 protein (PMID 33239236)
- [the compound co-treated with Choline deficiency] results in increased expression of IL10 protein (PMID 29246445)
- the compound promotes the reaction [Lead results in decreased expression of IL10 protein] (PMID 34742682)
- [Dietary Sucrose co-treated with the compound] affects the expression of IL10 mRNA (PMID 30722647)
- [Ethanol co-treated with the compound] results in decreased expression of IL10 protein (PMID 35863473)
- iodopravadoline inhibits the reaction [1,1-dimethylbutyl-1-deoxy-Delta(9)-THC inhibits the reaction [the compound results in decreased expression of IL10 protein]] (PMID 32949586)
- iodopravadoline inhibits the reaction [1,1-dimethylbutyl-1-deoxy-Delta(9)-THC promotes the reaction [the compound results in increased expression of IL10 mRNA]] (PMID 32949586)
- Lead promotes the reaction [the compound results in decreased expression of IL10 protein] (PMID 34742682)
- obeticholic acid inhibits the reaction [the compound results in increased expression of IL10 protein] (PMID 30745416)
- PANX1 gene mutant form inhibits the reaction [[the compound co-treated with Choline deficiency] results in increased expression of IL10 protein] (PMID 29246445)
- [Particulate Matter co-treated with the compound] results in decreased secretion of IL10 protein (PMID 31513887)
- Resveratrol inhibits the reaction [the compound results in increased expression of IL10 protein] (PMID 30745416)
- [Sucrose co-treated with the compound] results in increased expression of IL10 mRNA (PMID 37516258)
- [the compound co-treated with Choline deficiency] results in increased expression of IL12B protein (PMID 29246445)
- 3,4,3',4'-tetrachlorobiphenyl inhibits the reaction [the compound results in increased expression of IL12RB1 mRNA] (PMID 19467301)
- 3-(indol-3-yl)propionic acid inhibits the reaction [the compound results in decreased expression of IL13 mRNA] (PMID 35509122)
- [PANX1 gene mutant form affects the susceptibility to [the compound co-treated with Choline deficiency]] which results in decreased expression of IL13 protein (PMID 29246445)
- [[TCRD protein affects the susceptibility to the compound] which affects the susceptibility to Ozone] which affects the expression of IL13 protein (PMID 27472835)
- [the compound co-treated with Choline deficiency] results in increased expression of IL17A protein (PMID 29246445)
- PANX1 gene mutant form inhibits the reaction [[the compound co-treated with Choline deficiency] results in increased expression of IL17A protein] (PMID 29246445)
- [Trichloroethylene co-treated with the compound] results in increased expression of IL17A mRNA (PMID 29669109)
- aucubin inhibits the reaction [[Streptozocin co-treated with the compound] results in increased expression of IL18 protein] (PMID 35961541)
- [the compound co-treated with Particulate Matter] results in increased expression of IL18 protein (PMID 29571893)
- [the compound co-treated with Streptozocin] results in increased expression of and results in increased secretion of IL18 protein (PMID 37473909)
- [the compound co-treated with Streptozocin] results in increased expression of IL18 mRNA (PMID 37473909)
- [LEPR gene mutant form results in increased susceptibility to the compound] which results in increased expression of IL18 mRNA (PMID 35235096)
- [LEPR gene mutant form results in increased susceptibility to the compound] which results in increased secretion of IL18 protein (PMID 35235096)
- loganin inhibits the reaction [[the compound co-treated with Streptozocin] results in increased expression of and results in increased secretion of IL18 protein] (PMID 37473909)
- loganin inhibits the reaction [[the compound co-treated with Streptozocin] results in increased expression of IL18 mRNA] (PMID 37473909)
- [Streptozocin co-treated with the compound] results in increased expression of IL18 mRNA (PMID 35961541)
- [Streptozocin co-treated with the compound] results in increased expression of IL18 protein (PMID 35961541)
- 2-(2,5-difluorophenyl)-5-(2-(methylsulfonyl)-2,6-dihydropyrrolo(3,4-c)pyrazol-5(4H)-yl)tetrahydro-2H-pyran-3-amine inhibits the reaction [the compound results in increased expression of IL1A protein] (PMID 34533252)
- [the compound co-treated with Choline deficiency] results in increased expression of IL1A protein (PMID 29246445)
- [Diethylhexyl Phthalate co-treated with the compound] results in decreased expression of IL1A mRNA (PMID 34303773)
- PANX1 gene mutant form inhibits the reaction [[the compound co-treated with Choline deficiency] results in increased expression of IL1A protein] (PMID 29246445)
- Plant Extracts inhibits the reaction [the compound results in increased expression of IL1A mRNA] (PMID 30713255)
- 1,1-dimethylbutyl-1-deoxy-Delta(9)-THC inhibits the reaction [the compound results in increased expression of IL1B mRNA] (PMID 32949586)
- 1,1-dimethylbutyl-1-deoxy-Delta(9)-THC inhibits the reaction [the compound results in increased expression of IL1B protein] (PMID 32949586)
- [2,3,5-trichloro-6-phenyl-(1,4)benzoquinone co-treated with the compound] results in increased expression of IL1B mRNA (PMID 32434321)
- [2,3,5-trichloro-6-phenyl-(1,4)benzoquinone co-treated with the compound] results in increased expression of IL1B protein (PMID 32434321)
- 3-(indol-3-yl)propionic acid inhibits the reaction [the compound results in increased expression of IL1B mRNA] (PMID 35509122)
- [[Air Pollutants results in increased abundance of Particulate Matter] results in increased susceptibility to [the compound co-treated with Lipopolysaccharides co-treated with Adenosine Triphosphate]] which results in increased secretion of IL1B protein (PMID 37062408)
- [[Air Pollutants results in increased abundance of Particulate Matter] results in increased susceptibility to [the compound co-treated with Lipopolysaccharides]] which results in increased secretion of IL1B protein (PMID 37062408)
- [[Air Pollutants results in increased abundance of Particulate Matter] which results in increased susceptibility to the compound] which results in increased expression of IL1B mRNA (PMID 37062408)
- [[Air Pollutants results in increased abundance of Particulate Matter] which results in increased susceptibility to the compound] which results in increased secretion of IL1B protein (PMID 37062408)
- alisol B inhibits the reaction [[the compound co-treated with Carbon Tetrachloride] results in increased expression of IL1B mRNA] (PMID 35745142)
- Anthocyanins inhibits the reaction [the compound results in increased expression of IL1B protein] (PMID 24795233)
- aucubin affects the reaction [[LDLR protein affects the susceptibility to the compound] which affects the expression of IL1B mRNA] (PMID 36108984)
- aucubin affects the reaction [[LDLR protein affects the susceptibility to the compound] which affects the expression of IL1B protein] (PMID 36108984)
- aucubin inhibits the reaction [[Streptozocin co-treated with the compound] results in increased expression of IL1B mRNA] (PMID 35961541)
- aucubin inhibits the reaction [[Streptozocin co-treated with the compound] results in increased expression of IL1B protein] (PMID 35961541)
- Benzo(a)pyrene promotes the reaction [the compound results in increased expression of IL1B mRNA] (PMID 20412841)
- bergenin inhibits the reaction [[Streptozocin co-treated with the compound] results in increased secretion of IL1B protein] (PMID 37482253)
- [bisphenol A co-treated with the compound] results in increased expression of IL1B protein (PMID 34749877)
- [bisphenol A co-treated with Tetrachlorodibenzodioxin co-treated with 2,4,5,2',4',5'-hexachlorobiphenyl co-treated with Diethylhexyl Phthalate] affects the reaction [[the compound co-treated with Sucrose] affects the expression of IL1B mRNA] (PMID 25909471)
- bisphenol A promotes the reaction [the compound results in increased expression of IL1B mRNA] (PMID 33265944)
- [bromodichloromethane co-treated with the compound] results in increased expression of IL1B mRNA (PMID 24211274)
- Cadmium promotes the reaction [the compound results in increased expression of IL1B protein] (PMID 34875320)
- cobaltiprotoporphyrin inhibits the reaction [the compound results in increased expression of IL1B protein] (PMID 26026874)
- Coptidis rhizoma extract inhibits the reaction [the compound results in increased expression of IL1B protein] (PMID 38103844)
- [the compound affects the susceptibility to Tetrachlorodibenzodioxin] which results in increased expression of IL1B mRNA (PMID 28774668)
- [the compound co-treated with bisphenol A co-treated with Cholesterol] results in increased secretion of IL1B protein (PMID 33239236)
- [the compound co-treated with Carbon Tetrachloride] results in increased expression of IL1B mRNA (PMID 35745142)
- [the compound co-treated with Choline deficiency] results in increased expression of IL1B protein (PMID 29246445)
- [the compound co-treated with Dietary Sucrose] results in increased expression of IL1B mRNA (PMID 31273855)
- [the compound co-treated with Particulate Matter] results in increased expression of IL1B protein (PMID 29571893)
- [the compound co-treated with Streptozocin] results in increased expression of and results in increased secretion of IL1B protein (PMID 37473909)
- [the compound co-treated with Sucrose] affects the expression of IL1B mRNA (PMID 25909471)
- the compound promotes the reaction [bisphenol A results in increased expression of IL1B mRNA] (PMID 33254826)
- the compound promotes the reaction [Particulate Matter results in increased expression of IL1B protein] (PMID 29571893)
- the compound results in increased expression of and results in increased secretion of IL1B protein (PMID 33982526)
- [Dietary Sucrose co-treated with the compound] affects the expression of IL1B mRNA (PMID 30722647)
- [Dietary Sucrose co-treated with the compound co-treated with bisphenol A co-treated with Diethylhexyl Phthalate co-treated with Tetrachlorodibenzodioxin co-treated with 2,4,5,2',4',5'-hexachlorobiphenyl] affects the expression of IL1B mRNA (PMID 30722647)
- [Dietary Sucrose co-treated with the compound co-treated with bisphenol A co-treated with Diethylhexyl Phthalate] results in decreased expression of IL1B mRNA (PMID 30722647)
- [eicosapentaenoic acid ethyl ester co-treated with Sodium Cholate co-treated with the compound] results in increased expression of IL1B mRNA (PMID 23665937)
- [Ethanol co-treated with the compound co-treated with 5-aminoisoquinolinone] results in decreased expression of IL1B mRNA (PMID 27984176)
- [Ethanol co-treated with the compound co-treated with N-(oxo-5,6-dihydrophenanthridin-2-yl)-N,N-dimethylacetamide hydrochloride] results in decreased expression of IL1B mRNA (PMID 27984176)
- [Ethanol co-treated with the compound co-treated with olaparib] results in decreased expression of IL1B mRNA (PMID 27984176)
- [Ethanol co-treated with the compound] results in increased expression of IL1B protein (PMID 35863473)
- fenugreek seed meal inhibits the reaction [the compound results in increased expression of IL1B mRNA] (PMID 32768577)
- [imidacloprid co-treated with the compound] results in decreased expression of IL1B mRNA (PMID 33487623)
- iodopravadoline inhibits the reaction [1,1-dimethylbutyl-1-deoxy-Delta(9)-THC inhibits the reaction [the compound results in increased expression of IL1B mRNA]] (PMID 32949586)
- iodopravadoline inhibits the reaction [1,1-dimethylbutyl-1-deoxy-Delta(9)-THC inhibits the reaction [the compound results in increased expression of IL1B protein]] (PMID 32949586)
- lac dye inhibits the reaction [the compound results in increased expression of IL1B mRNA] (PMID 36828244)
- [LDLR protein affects the susceptibility to the compound] which affects the expression of IL1B mRNA (PMID 36108984)
- [LDLR protein affects the susceptibility to the compound] which affects the expression of IL1B protein (PMID 36108984)
- [LEPR gene mutant form results in increased susceptibility to the compound] which results in increased expression of and results in increased secretion of IL1B protein (PMID 35235096)
- [LEPR gene mutant form results in increased susceptibility to the compound] which results in increased expression of IL1B mRNA (PMID 35235096)
- loganin inhibits the reaction [[the compound co-treated with Streptozocin] results in increased expression of and results in increased secretion of IL1B protein] (PMID 37473909)
- [Methionine deficiency co-treated with Choline deficiency co-treated with the compound co-treated with cyanoginosin LR] results in increased expression of IL1B protein (PMID 34416350)
- [Methionine deficiency co-treated with Choline deficiency co-treated with the compound] results in increased expression of IL1B protein (PMID 31678261)
- MRTFA protein affects the reaction [the compound results in increased expression of IL1B mRNA] (PMID 33779332)
- neohesperidin inhibits the reaction [the compound results in increased expression of IL1B mRNA] (PMID 32759940)
- NLRP3 protein affects the reaction [[[Air Pollutants results in increased abundance of Particulate Matter] results in increased susceptibility to [the compound co-treated with Lipopolysaccharides]] which results in increased secretion of IL1B protein] (PMID 37062408)
- NLRP3 protein affects the reaction [[[Air Pollutants results in increased abundance of Particulate Matter] which results in increased susceptibility to the compound] which results in increased secretion of IL1B protein] (PMID 37062408)
- NLRP3 protein affects the reaction [[Methionine deficiency co-treated with Choline deficiency co-treated with the compound co-treated with cyanoginosin LR] results in increased expression of IL1B protein] (PMID 34416350)
- N-(oxo-5,6-dihydrophenanthridin-2-yl)-N,N-dimethylacetamide hydrochloride inhibits the reaction [[the compound co-treated with Dietary Sucrose] results in increased expression of IL1B mRNA] (PMID 31273855)
- nuciferine inhibits the reaction [the compound results in increased expression of and results in increased secretion of IL1B protein] (PMID 33982526)
- nuciferine inhibits the reaction [the compound results in increased expression of IL1B protein] (PMID 38006352)
- obeticholic acid inhibits the reaction [the compound results in increased expression of IL1B protein] (PMID 38103844)
- PANX1 gene mutant form inhibits the reaction [[the compound co-treated with Choline deficiency] results in increased expression of IL1B protein] (PMID 29246445)
- Plant Oils inhibits the reaction [the compound results in increased expression of IL1B mRNA] (PMID 30597221)
- propamocarb promotes the reaction [the compound results in increased expression of IL1B mRNA] (PMID 34426332)
- propamocarb promotes the reaction [the compound results in increased expression of IL1B protein] (PMID 34426332)
- puerarin inhibits the reaction [[the compound co-treated with Dietary Sucrose] results in increased expression of IL1B mRNA] (PMID 31273855)
- PYCARD gene mutant form inhibits the reaction [the compound results in increased expression of IL1B protein] (PMID 24508291)
- Quinic Acid inhibits the reaction [the compound results in increased expression of IL1B mRNA] (PMID 36006763)
- Resveratrol inhibits the reaction [the compound results in increased expression of IL1B protein] (PMID 29197120)
- [Silver Compounds results in increased susceptibility to [the compound co-treated with Cholesterol, Dietary]] which results in increased expression of IL1B mRNA (PMID 34601004)
- Sitagliptin Phosphate promotes the reaction [the compound results in increased expression of IL1B mRNA] (PMID 24534256)
- Smoke affects the reaction [[Methionine deficiency co-treated with Choline deficiency co-treated with the compound] results in increased expression of IL1B protein] (PMID 31678261)
- SMPD1 protein affects the reaction [the compound results in increased expression of IL1B protein] (PMID 26980705)
- SNHG14 affects the reaction [the compound results in increased expression of IL1B protein] (PMID 37009739)
- [[sodium arsenite results in increased abundance of Arsenic] which co-treated with the compound] results in increased expression of IL1B protein (PMID 31238026)
- [Streptozocin co-treated with the compound] results in increased expression of IL1B mRNA (PMID 35961541)
- [Streptozocin co-treated with the compound] results in increased expression of IL1B protein (PMID 35961541)
- [Streptozocin co-treated with the compound] results in increased secretion of IL1B protein (PMID 37482253)
- TLR4 protein affects the reaction [the compound promotes the reaction [bisphenol A results in increased expression of IL1B mRNA]] (PMID 33254826)
- trelagliptin inhibits the reaction [the compound results in increased expression of IL1B protein] (PMID 33421258)
- 3,4,3',4'-tetrachlorobiphenyl inhibits the reaction [the compound results in increased expression of IL1RAP mRNA] (PMID 19467301)
- [the compound co-treated with Dietary Sucrose] results in decreased expression of IL1RAP protein (PMID 39910959)
- [Streptozocin co-treated with the compound] results in increased expression of IL1RN mRNA (PMID 29127188)
- [bromodichloromethane co-treated with the compound] results in increased expression of IL2 mRNA (PMID 24211274)
- [the compound co-treated with Choline deficiency] results in increased expression of IL2 protein (PMID 29246445)

Compound: Dietary Fats (MeSH D004041)
